CCDC88A (Homo sapiens): relations recorded in PhosphoSitePlus

CCDC88A has its phosphorylation controlled by AKT1 [PMID 16139227, 21659604, 21954290, 22424773, 22617229, 23186163 and 10 more]; CDK5 [PMID 18669648, 20815410, 21659604, 21712546, 21983960, 23749302 and 5 more]; EGFR [PMID 18180459, 19901323, 20007894, 20562096, 20736484, 21403953 and 14 more]; MAPK1 [PMID 21712546, 22424773, 22617229, 23186163, 23312004, 23749302 and 4 more]; PRKCQ [PMID 23509302, 27621449, 31363053]; SRC [PMID 18180459, 19901323, 20007894, 20562096, 20736484, 21403953 and 14 more].